MNXR117961: reaction in the MetaNetX namespace

Reaction: 3'-phospho-JI-20A + 2 a reduced two electron carrier = gentamicin C1a + 2 Acceptor + phosphate + H2O
Not balanced or not checked.
Compounds:
- 3'-phospho-JI-20A (MNXM147760; metacycM:CPD-15229), C19H43N5O12P, charge 3, SMILES C[NH2+][C@@H]1[C@@H](O)[C@@H](O[C@@H]2[C@@H](O)[C@H](O[C@H]3O[C@H](C[NH3+])[C@@H](O)[C@H](OP(=O)([O-])[O-])[C@H]3[NH3+])[C@@H]([NH3+])C[C@H]2[NH3+])OC[C@]1(C)O
- a reduced two electron carrier (MNXM36; metacycM:Donor-H2), H4*, charge 0, SMILES [H][*]([H])([H])[H]
- gentamicin C1a (MNXM736476; chebi:58530), C19H44N5O7, charge 5, SMILES C[NH2+][C@@H]1[C@@H](O)[C@@H](O[C@@H]2[C@@H](O)[C@H](O[C@H]3O[C@H](C[NH3+])CC[C@H]3[NH3+])[C@@H]([NH3+])C[C@H]2[NH3+])OC[C@]1(C)O
- Acceptor (MNXM8975; keggC:C00028)
- phosphate (MNXM9; chebi:43474), HO4P, charge -2, SMILES [H]OP(=O)([O-])[O-]
- H2O (WATER; mnx:WATER), H2O, charge 0, SMILES [H]O[H]

The same reaction in each source database:
- MetaCyc RXN-13237: 3'-phospho-JI-20A + 2 a reduced two electron carrier => gentamicin C1a + 2 an oxidized electron carrier + phosphate + H2O
- ModelSEED rxn43887: 2 Donor-H2 + 3'-phospho-JI-20A = H2O + Phosphate + Gentamicin C1a + 2 Acceptor
